# T-Lymphocyte: IL6
Organism: Homo sapiens
SIGNOR pathway: SIGNOR-TLymphIL6

IL-6 is one of the most important cytokines involved in the pro-inflamatory response. IL-6 receptor activates two distinct signaling pathways: JAK signalling and ERK signalling. Both pathways control the activation of T-cells through the Th17 phenotype.

Causal relations, from stimulus to outcome:
STAT3 (Signal transducer and activator of transcription 3) is a component of SMAD2/STAT3/EP300 (complex).
  Evidence (PMID 26194464; Homo sapiens): Thus, pSmad2L (Ser255) forms complex with p300 and STAT3 to bind to the proximal promoter of the Rorc and Il17a genes.

EP300 (Histone acetyltransferase p300) is a component of SMAD2/STAT3/EP300 (complex).
  Evidence (PMID 26194464; Homo sapiens): Thus, pSmad2L (Ser255) forms complex with p300 and STAT3 to bind to the proximal promoter of the Rorc and Il17a genes.

SMAD2 (SMAD family member 2) is a component of SMAD2/STAT3/EP300 (complex).
  Evidence (PMID 26194464; Homo sapiens): Thus, pSmad2L (Ser255) forms complex with p300 and STAT3 to bind to the proximal promoter of the Rorc and Il17a genes.

IL6 (Interleukin-6) up-regulates the activity of IL6R by binding.
  Evidence (PMID 18923185; Homo sapiens): IL-6 and IL-11 are the only members of the family that signal via the induction of a gp130 homodimer after binding their specific -receptors, IL-6R and IL-11R. When IL-6 binds to the homodimerized IL-6Rα/gp130Rβ, it results in a signaling cascade that is initiated by the autophoshorylation and activation of JAK.

IL6 up-regulates the activity of IL6ST by binding.
  Evidence (PMID 15895091; Homo sapiens, leukemia cell): A crystal structure of the ligand-binding domains of gp130 in complex with human interleukin-6 (il-6) and its a-receptor (il-6ralpha) revealed a hexameric architecture in which the gp130 membrane-distal regions were approximately 100 a apart, in contrast to the close apposition seen between short cytokine receptor complexes.

IL6 up-regulates the activity of STAT3 (indirect).
  Evidence (PMID 23869758; Rattus norvegicus, skeletal muscle): IL-6 induced dose-dependent increase in satellite cell proliferation by activating the JAK2/STAT3/cyclin D1 pathway.Treatment with 1 ng/ml IL-6 for 3 h significantly increased p-STAT3+/MyoD+ cell numbers by 44% compared to control media only .

IL6 up-regulates IL6R by binding.
  Evidence (PMID 23663276; Homo sapiens, muscle, skeletal muscle): In classical il-6 signaling, the cytokine first binds to the membrane-bound il-6 receptor (il-6r;cd126) that is induced to associate with a homodimer of gp130 which then transmits the intracellular signal.
  Evidence (PMID 8676083; Homo sapiens, neuron, brain): We first observed that cultured mouse embryonic dorsal root ganglia exhibited dramatic neurite extension by simultaneous addition of il-6 and soluble il-6r (sil-6r), a complex that is known to interact with and activate a signal transducing receptor component, gp130
  Evidence (PMID 15895091; Homo sapiens): We show that the augmentation of the il6 signal by recombinant il6 receptors (ril6r) delivery allows the functional recovery of phagocytes in a peritonitis mouse model.

IL6 up-regulates the activity of IL6ST (indirect).
  Evidence (PMID 8511589; in vitro): The biological functions of interleukin-6 (IL-6) are mediated through a signal-transducing component of the IL-6 receptor, gp130, which is associated with the ligand-occupied IL-6 receptor (IL-6R) protein. Binding of IL-6 to IL-6R induced disulfide-linked homodimerization of gp130. Tyrosine kinase activity was associated with dimerized but not monomeric gp130 protein. Substitution of serine for proline residues 656 and 658 in the cytoplasmic motif abolished tyrosine kinase activation and cellular responses but not homodimerization of gp130.

IL6R (Interleukin-6 receptor subunit alpha) up-regulates IL6ST by binding.
  Evidence (PMID 23663276; Homo sapiens): In classical il-6 signaling, the cytokine first binds to the membrane-bound il-6 receptor (il-6r;cd126) that is induced to associate with a homodimer of gp130 which then transmits the intracellular signal.
  Evidence (PMID 11238858; Homo sapiens, lymphoma cell): Part of the receptor for interleukin 6. Binds to il6 with low affinity, but does not transduce a signal. Signal activation necessitate an association with il6st. Activation may lead to the regulation of the immune response, acute-phase reactions and hematopoiesis.

IL6ST (Interleukin-6 receptor subunit beta) up-regulates the activity of IL6ST by phosphorylation at Ser661 (NVPDPSKsHIAQWSP), Ser659 (WPNVPDPsKSHIAQW).
  Evidence (PMID 8511589; in vitro): The biological functions of interleukin-6 (IL-6) are mediated through a signal-transducing component of the IL-6 receptor, gp130, which is associated with the ligand-occupied IL-6 receptor (IL-6R) protein. Binding of IL-6 to IL-6R induced disulfide-linked homodimerization of gp130. Tyrosine kinase activity was associated with dimerized but not monomeric gp130 protein. Substitution of serine for proline residues 656 and 658 in the cytoplasmic motif abolished tyrosine kinase activation and cellular responses but not homodimerization of gp130.

IL6ST up-regulates ERK1/2 (protein family) (indirect).
  Evidence (PMID 16306329; Homo sapiens): Upon formation of the IL-6/IL-6Ralpha/gp130 hexameric signaling complex, two distinct signaling pathways are activated: 1) Janus kinase (JAK)/signal transducers and activator of transcription (STAT) and 2) the Src homology 2-containing tyrosine phosphatase (SHP-2)/extracellular signal-regulated kinase (ERK)/mitogen-activated protein kinase (MAPK) pathways

IL6ST up-regulates JAK1 by binding.
  Evidence (PMID 24710148; Homo sapiens): The binding of lif to the lifr induces its heterodimerization with gp130. The formation of this complex results in the activation of the receptor-associated janus kinases (jaks), in the phosphorylation of receptor docking sites, and finally in the recruitment of src homology-2 (sh2) domain containing proteins such as stat3 (signal transducer and activator of transcription 3).

IL6ST up-regulates JAK1.
  Evidence (PMID 23663276; Homo sapiens, muscle, skeletal muscle): Il-6 family members typically signal through the common gp130 receptor, with the janus kinase/signal transducer and activator of transcription (jak/stat) pathway being the major intracellular mediator of their effects.

STAT3 down-regulates FOXP3 (indirect).
  Evidence (PMID 18156621; Homo sapiens): Our results demonstrate that IL-27 inhibits the acquisition of the Treg phenotype at the level of Foxp3. The inhibitory effect of IL-27 on Treg generation was at least partially signal transducer and activator of transcription 3 (STAT3) dependent as examined by targeted STAT3 protein inhibition using small interfering RNA (siRNA)

STAT3 up-regulates RORC (indirect).
  Evidence (PMID 18454151; Homo sapiens): The inflammatory cytokines IL-6, IL-21 and IL-23 share signaling pathways by activating both STAT1 and STAT3, while IL-1beta is thought to activate the kinases IRAK1 and IRAK2 through recruitment of the adaptor MyD88. Thus, STAT3 is likely to be a common denominator in the induction of RORgammaT and IL-17 expression

JAK1 (Tyrosine-protein kinase JAK1) up-regulates the activity of STAT3 by phosphorylation at Tyr705 (DPGSAAPyLKTKFIC).
  Evidence (PMID 19723038; Homo sapiens): The activation of stat-3 is regulated by phosphorylation of tyrosine 705 by receptor and nonreceptor protein tyrosine kinases. These include epidermal growth factor receptor (egfr) kinase, src, janus-activated kinases (jak), and extracellular signal-regulated kinase (erk).
  Evidence (PMID 26260587; Mus musculus): IL10R2 recruits cytoplasmic protein Jak1 followed by phosphorylation of tyrosine at position 705 in the STAT3 (705Y-STAT3) molecule. Phosphorylated STAT3 forms a homodimer, which is then translocated to the nucleus to facilitate transcriptional regulation of target genes.

JAK1 up-regulates the activity of STAT3 by binding.
  Evidence (PMID 24710148; Homo sapiens): The binding of lif to the lifr induces its heterodimerization with gp130. The formation of this complex results in the activation of the receptor-associated janus kinases (jaks), in the phosphorylation of receptor docking sites, and finally in the recruitment of src homology-2 (sh2) domain containing proteins such as stat3 (signal transducer and activator of transcription 3).

RORC (Nuclear receptor ROR-gamma) up-regulates Th17 (phenotype) (indirect).
  Evidence (PMID 16990136; Homo sapiens): Our results demonstrate that RORgt is the transcription factor that directs the differentiation of inflammatory Th17 cells

RORC up-regulates IL17A by transcriptional regulation.
  Evidence (PMID 16990136; Homo sapiens): We found that RORgt is required for the constitutive expression of IL-17 in intestinal lamina propria T cells and for the in vitro differentiation of Th17 cells from naive CD4+ T cells

SMAD2/STAT3/EP300 (complex: STAT3, EP300, SMAD2) up-regulates RORC.
  Evidence (PMID 26194464; Homo sapiens): Thus, pSmad2L (Ser255) forms complex with p300 and STAT3 to bind to the proximal promoter of the Rorc and Il17a genes.

SMAD2/STAT3/EP300 (complex) up-regulates IL17A by transcriptional regulation.
  Evidence (PMID 26194464; Homo sapiens): Thus, pSmad2L (Ser255) forms complex with p300 and STAT3 to bind to the proximal promoter of the Rorc and Il17a genes.

ERK1/2 (protein family: MAPK3, MAPK1) up-regulates EP300 by phosphorylation at Ser2366 (MEQGHFAsPDQNSML), Ser2279 (PVQPNPMsPQQHMLP), Ser2315 (RSPQPVPsPRPQSQP).
  Evidence (PMID 17623675; Homo sapiens): Serine residues (ser-2279, ser-2315, and ser-2366) on the c terminus of p300 were the major signaling targets of egf. Furthermore, the c-terminal serine phosphorylation of p300 stimulated its histone acetyltransferase activity these results also constituted the first report identifying the unique p300 phosphorylation sites induced by erk2 in vivo.
  Evidence (PMID 17623675; Homo sapiens): Erk2-mediated c-terminal serine phosphorylation of p300 (ser-2279, ser-2315, and ser-2366) is vital to the regulation of epidermal growth factor-induced keratin 16 gene expression.

ERK1/2 (protein family) up-regulates SMAD2 by phosphorylation at Ser245 (NQSMDTGsPAELSPT), Ser255 (ELSPTTLsPVNHSLD), Ser250 (TGSPAELsPTTLSPV), Thr8 (MSSILPFtPPVVKRL), Thr220 (QSNYIPEtPPPGYIS).
  Evidence (PMID 10197981; Homo sapiens, lung, breast): These results suggest that oncogenic ras, acting through mek1 and erk kinases, induces the phosphorylation of smad2 and smad3 .we show that phosphorylation of smad2, a mediator of the activin/transforming growth factor-beta signal, by activated extracellular signal-regulated kinase 1 (erk1) increases the amount of smad2 protein and leads to enhanced transcriptional activity
  Evidence (PMID 26194464; Homo sapiens): Taken together, ERK-mediated Smad2 linker phosphorylation is responsible for TH17 differentiation
  Evidence (PMID 12193595; Homo sapiens, lung): These results suggest that oncogenic ras, acting through mek1 and erk kinases, induces the phosphorylation of smad2 and smad3 .we show that phosphorylation of smad2, a mediator of the activin/transforming growth factor-beta signal, by activated extracellular signal-regulated kinase 1 (erk1) increases the amount of smad2 protein and leads to enhanced transcriptional activity
  Evidence (PMID 12193595; Homo sapiens, lung): Phosphorylation of smad2 by erk increases its transcriptional activity /thr220 and ser245, ser250, and ser255 were possible phosphorylation sites. The phosphorylation of peak a peptide by erk1 is consistent with that prediction.

ERK1/2 (protein family) down-regulates SMAD2 by phosphorylation.
  Evidence (PMID 10197981; Homo sapiens, lung, breast): These results suggest that oncogenic ras, acting through mek1 and erk kinases, induces the phosphorylation of smad2 and smad3

ERK1/2 (protein family) destabilizes EP300 by phosphorylation at Ser2039 (GLGQVGIsPLKPGTV), Ser1038 (STSATQSsPAPGQSK).
  Evidence (PMID 24530506; Homo sapiens, lung cancer cell): In this study, we found that p300 was highly phosphorylated and its level was decreased during mitosis and tumorigenesis. In vitro and in vivo experiments aimed showed that cyclin-dependent kinase 1 (CDK1) and ERK1/2 phosphorylated p300 on Ser1038 and Ser2039. Mutations of Ser1038 and Ser2039 increased p300 protein stability and levels.

EP300 up-regulates the activity of EP300 by acetylation.
  Evidence (PMID 28045112; Homo sapiens, RAW-264.7 cell): Brd3 interacts with both IRF3 and p300, increases p300-mediated acetylation of IRF3, and enhances the association of IRF3 with p300 upon virus infection. Brd3 enhances p300-mediated acetylation of IRF3 Importantly, Brd3 promotes the recruitment of IRF3/p300 complex to the promoter of Ifnb1, and increases the acetylation of histone3/histone4 within the Ifnb1 promoter, leading to the enhancement of type I interferon production.

SMAD2 up-regulates the activity of SMAD2 by binding.
  Evidence (PMID 9670020; Homo sapiens): Smad2 and Smad3 form homo-oligomers upon phosphorylation by the constitutively active TGF-beta type I receptor, and this oligomerization does not require Smad4

Genes: EP300, FOXP3, IL17A, IL6, IL6R, IL6ST, JAK1, MAPK1, MAPK3, RORC, SMAD2, STAT3